Organism: Escherichia coli K-12

## Reactions catalysed
Fructose 1,6-bisphosphate <=> D-Glyceraldehyde 3-phosphate + Dihydroxyacetone phosphate

## Subunits
Fructose-bisphosphate aldolase class 1 (fbaB, UniProt P0A991), 10 copies, EC 4.1.2.13. Involved in catalytic activity. D-fructose 1,6-bisphosphate = glycerone phosphate + D-glyceraldehyde 3-phosphate.
Fructose-bisphosphate aldolase class 2 (fbaA, UniProt P0AB71), 10 copies, EC 4.1.2.13. Involved in catalytic activity. Catalyzes the aldol condensation of dihydroxyacetone phosphate (DHAP or glycerone-phosphate) with glyceraldehyde 3- phosphate (G3P) to form fructose 1,6-bisphosphate (FBP) in gluconeogenesis and the reverse reaction in glycolysis.

Enzyme or complex: fructose bisphosphate aldolase